Curated chemical-gene interactions, Comparative Toxicogenomics Database
Organism: Mus musculus

The compound results in increased phosphorylation of protein:
- Akt1, Plcg1, Prkaa1 (PMID 19901985)

The compound results in increased activity of protein:
- Casp3 (PMID 20683024)

The compound affects the localization of protein:
- Prkn (PMID 24879156)

Interactions in context:
- the compound inhibits the reaction [KCNJ12 protein results in increased transport of Potassium] (PMID 12118013)
- the compound inhibits the reaction [KCNJ4 protein results in increased transport of Potassium] (PMID 12118013)
- PINK1 protein affects the reaction [the compound affects the localization of PRKN protein] (PMID 24879156)
- STAT3 protein affects the susceptibility to the compound (PMID 20224768)

Effects on cell and tissue processes:
- the compound results in increased aerobic respiration, in Cartilage, Articular, Chondrocytes, Cells, Cultured (PMID 26108578)
- Paraquat inhibits the reaction [the compound results in increased aerobic respiration], in Cartilage, Articular, Chondrocytes, Cells, Cultured (PMID 26108578)
- SOD2 protein promotes the reaction [the compound results in increased aerobic respiration], in Cartilage, Articular, Chondrocytes, Cells, Cultured (PMID 26108578)
- the compound results in increased apoptotic process, in Kidney, Cell Line, Tumor (PMID 20683024)
- the compound results in decreased cell population proliferation, in Kidney, Cell Line, Tumor (PMID 20683024)
- the compound affects the reaction [Oligomycins inhibits the reaction [[Veratridine co-treated with Lactic Acid] results in increased cellular respiration]], in Brain, Synaptosomes, Mitochondria (PMID 27545309)
- the compound inhibits the reaction [Oligomycins inhibits the reaction [[Veratridine co-treated with Glucose] results in increased cellular respiration]], in Brain, Synaptosomes, Mitochondria (PMID 27545309)
- the compound inhibits the reaction [Oligomycins inhibits the reaction [[Veratridine co-treated with Pyruvic Acid] results in increased cellular respiration]], in Brain, Synaptosomes, Mitochondria (PMID 27545309)
- the compound inhibits the reaction [Oligomycins inhibits the reaction [Veratridine results in increased cellular respiration]], in Brain, Synaptosomes, Mitochondria (PMID 27545309)
- the compound inhibits the reaction [Rotenone results in decreased cellular respiration], in Astrocytes, Cells, Cultured (PMID 21907265)
- the compound results in increased cellular respiration, in Astrocytes, Cells, Cultured (PMID 21907265)
- [Rotenone co-treated with Antimycin A] inhibits the reaction [the compound affects the reaction [Oligomycins inhibits the reaction [[Veratridine co-treated with Lactic Acid] results in increased cellular respiration]]], in Brain, Synaptosomes, Mitochondria (PMID 27545309)
- [Rotenone co-treated with Antimycin A] inhibits the reaction [the compound inhibits the reaction [Oligomycins inhibits the reaction [[Veratridine co-treated with Glucose] results in increased cellular respiration]]], in Brain, Synaptosomes, Mitochondria (PMID 27545309)
- [Rotenone co-treated with Antimycin A] inhibits the reaction [the compound inhibits the reaction [Oligomycins inhibits the reaction [[Veratridine co-treated with Pyruvic Acid] results in increased cellular respiration]]], in Brain, Synaptosomes, Mitochondria (PMID 27545309)
- [Rotenone co-treated with Antimycin A] inhibits the reaction [the compound inhibits the reaction [Oligomycins inhibits the reaction [Veratridine results in increased cellular respiration]]], in Brain, Synaptosomes, Mitochondria (PMID 27545309)
- [the compound affects regulation of mitochondrial membrane potential] which results in increased membrane depolarization, in Neurons, Cell Line, Tumor, Mitochondria (PMID 37429421)
- the compound results in increased membrane depolarization, in Neurons, Cell Line, Tumor, Mitochondria (PMID 37429421)
- the compound results in increased mitochondrial depolarization, in Embryo, Mammalian, Fibroblasts, Cells, Cultured, Mitochondria (PMID 29938581)
- the compound results in increased mitochondrial depolarization, in Heart Atria, Myocytes, Cardiac, Cell Line, Transformed, Mitochondria (PMID 23831210)
- the compound results in decreased positive regulation of mitochondrial membrane potential, in Myocytes, Cardiac, Cell Line (PMID 28942281)
- the compound affects protein localization, in Cytoplasm (PMID 24879156)
- [the compound affects protein localization] which affects the localization of PRKN protein, in Cytoplasm (PMID 24879156)
- PINK1 protein affects the reaction [the compound affects protein localization], in Cytoplasm (PMID 24879156)
- PINK1 protein affects the reaction [[the compound affects protein localization] which affects the localization of PRKN protein], in Cytoplasm (PMID 24879156)
- the compound affects regulation of mitochondrial membrane potential, in Kidney, Cell Line, Tumor (PMID 20683024)
- the compound affects regulation of mitochondrial membrane potential, in Neurons, Cell Line, Tumor, Mitochondria (PMID 37429421)

Compound: Carbonyl Cyanide p-Trifluoromethoxyphenylhydrazone (MeSH D002259)
